1-Aminocyclopropane-1-carboxylate (cpd00909) in ModelSEED biochemistry

formula C4H7NO2, charge 0, mass 101.0; SMILES [NH3+]C1(C(=O)[O-])CC1; InChIKey PAJPWUMXBYXFCZ-UHFFFAOYSA-N

Synonyms: 1-Aminocyclopropane-1-carboxylic acid; 1-aminocyclopropane-1-carboxylic acid; 1-aminocyclopropanecarboxylate; 1-aminocyclopropanecarboxylic acid; 1-ammoniocyclopropanecarboxylate; 1-azaniumylcyclopropanecarboxylate; ACC

KEGG C01234; MetaCyc CPD-68; ChEBI 58360; BiGG 1acpc

Formed in:
- S-Adenosyl-L-methionine <=> H+ + 5-Methylthioadenosine + 1-Aminocyclopropane-1-carboxylate (rxn00128, EC 4.4.1.14)
- 1-Aminocyclopropane-1-carboxylate [inside] <=> 1-Aminocyclopropane-1-carboxylate [outside] (rxn34345)
- 2 H2O + CO2 + HCN + Ethylene => O2 + L-Ascorbate + H+ + 1-Aminocyclopropane-1-carboxylate (rxn47518, EC 1.14.17.4)
- 2-Aminobut-2-enoate => 1-Aminocyclopropane-1-carboxylate (rxn48158)
- 2-aminobut-2-enoate => 1-Aminocyclopropane-1-carboxylate (rxn51100)
Consumed in:
- H2O + 1-Aminocyclopropane-1-carboxylate <=> NH3 + 2-Oxobutyrate (rxn00738, EC 3.5.99.7, 4.1.99.4-)
- O2 + L-Ascorbate + H+ + 1-Aminocyclopropane-1-carboxylate => 2 H2O + CO2 + HCN + Dehydroascorbate + Ethylene (rxn04992, EC 1.14.17.4)
- ATP + 1-Aminocyclopropane-1-carboxylate + Jasmonic-Acids <=> PPi + AMP + H+ + Jasmonoyl-ACCs (rxn20914, EC 6.3.-.-, 6.3.2.M5)
- O2 + L-Ascorbate + 1-Aminocyclopropane-1-carboxylate <=> CO2 + HCN + Dehydroascorbate + Ethylene (rxn30664)
- O2 + L-Ascorbate + H+ + 1-Aminocyclopropane-1-carboxylate => 2 H2O + CO2 + HCN + Ethylene + L-dehydroascorbate (rxn49558)